ML324
Type: synthetic organic

Targets:
1. lysine demethylase 4A [KDM4A] (inhibitor, inhibition; pIC50 6.0; human; PMID 24260783)
2. lysine demethylase 4E [KDM4E] (inhibitor, inhibition; pIC50 6.0; human; PMID 24260783)